MNXR97935: Enterochelin Esterase (Fe containing)

Reaction: Fe(3+) (MNXM1370984) + 3 N-(2,3-dihydroxybenzoyl)-L-serine (MNXM729151) = 3 H(+) (MNXM1) + Fe-enterobactin (MNXM730707) + 3 H2O (WATER)
Mass and charge balanced.
Compounds:
- Fe(3+) (MNXM1370984; chebi:29034), Fe, charge 3, SMILES [Fe+3]
- N-(2,3-dihydroxybenzoyl)-L-serine (MNXM729151; chebi:58154), C10H10NO6, charge -1, SMILES O=C(N[C@@H](CO)C(=O)[O-])C1=CC=CC(O)=C1O
- H(+) (MNXM1; mnx:PROTON), H, charge 1, SMILES [H+]
- Fe-enterobactin (MNXM730707; biggM:feenter), C30H21FeN3O15, charge -3, SMILES O=C1N[C@H]2COC(=O)[C@@H]3COC(=O)[C@H](COC2=O)NC(=O)C2=C4O[Fe-3]56(OC7=CC=CC1=C7O5)(OC1=CC=CC(=C1O6)C(=O)N3)OC4=CC=C2
- H2O (WATER; mnx:WATER), H2O, charge 0, SMILES [H]O[H]

The same reaction in each source database:
- BiGG ENTERES2 (Enterochelin Esterase (Fe containing)): 3 2,3-dihydroxybenzoylserine + Iron (Fe3+) + 3 H+ = Fe-enterobactin + 3 H2O H2O
